Globoside GlcNAc-GalGb4Cer (d18:1(4E))
======================================

SwissLipids class SLM:000758215.
Synonyms: beta-D-Gal-(1->3)-[beta-D-GlcNAc-(1->6)]-beta-D-GalNAc-(1->3)-alpha-D-Gal-(1->4)-beta-D-Gal-(1->4)-beta-D-Glc-(1<->1')-N-acylsphingosine
Parent class: Globoside GlcNAc-GalGb4Cer
Formula: C59H102N3O33R
SMILES: [C@H]([C@@H](/C=C/CCCCCCCCCCCCC)O)(NC(=O)*)CO[C@@H]1O[C@@H]([C@@H](O[C@@H]2O[C@@H]([C@H](O[C@@H]3[C@@H]([C@@H](O[C@H]4[C@@H]([C@H]([C@@H](O)[C@H](O4)CO[C@H]5[C@@H]([C@H]([C@H](O)[C@H](O5)CO)O)NC(C)=O)O[C@@H]6O[C@@H]([C@H](O)[C@@H]([C@H]6O)O)CO)NC(C)=O)[C@H]([C@H](O3)CO)O)O)[C@@H]([C@H]2O)O)CO)[C@@H]([C@H]1O)O)CO
ChEBI: CHEBI:140703
Lipid structures in the class: 85